MNXR94745: 2-Acyl-sn-glycero-3-phosphatidate (n-C14:1) transporter via facilitated diffusion (periplasm)

Reaction: 2-tetradec-7-enoyl-sn-glycerol 3-phosphate [side 1] = 2-tetradec-7-enoyl-sn-glycerol 3-phosphate [side 2]
Mass and charge balanced. Transport between compartments.

The same reaction in each source database:
- BiGG 2AGPA141tipp (2-Acyl-sn-glycero-3-phosphatidate (n-C14:1) transporter via facilitated diffusion (periplasm)): 2-tetradec-7-enoyl-sn-glycerol 3-phosphate [cytosol] = 2-tetradec-7-enoyl-sn-glycerol 3-phosphate [periplasm]
- ModelSEED rxn07934 (2-Acyl-sn-glycero-3-phosphatidate (n-C14:1) transporter via facilitated diffusion (periplasm); 2-Acyl-sn-glycero-3-phosphatidate (n-C14:1) transporter via facilitated diffusion; 2AGPA141tipp): 2-tetradec-7-enoyl-sn-glycerol 3-phosphate [outside] = 2-tetradec-7-enoyl-sn-glycerol 3-phosphate [inside]
